MNXR120806: reaction in the MetaNetX namespace

Reaction: GDP + an [alpha-L-fucopyranosyl-(1->3)-alpha-L-rhamnopyranosyl-(1->3)-2-O-methyl-alpha-L-rhamnopyranosyl] dimycocerosyl phenol-phthiocerol + H(+) = GDP-beta-L-fucose + an [alpha-L-rhamnopyranosyl-(1->3)-2-O-methyl-alpha-L-rhamnopyranosyl] dimycocerosyl phenol-phthiocerol
Mass and charge balanced.
Compounds:
- GDP (MNXM1103285; chebi:58189), C10H12N5O11P2, charge -3, SMILES NC1=NC2=C(N=CN2[C@@H]2O[C@H](COP(=O)([O-])OP(=O)([O-])[O-])[C@@H](O)[C@H]2O)C(=O)N1
- an [alpha-L-fucopyranosyl-(1->3)-alpha-L-rhamnopyranosyl-(1->3)-2-O-methyl-alpha-L-rhamnopyranosyl] dimycocerosyl phenol-phthiocerol (MNXM164525; metacycM:CPD-18682), C98H175O18*6, charge 0, SMILES [*]CCCCCCCCCCCCC[C@@H]([*])C[C@@H](C)C[C@@H](C)C[C@@H](C)C(=O)O[C@H](CCCCCCCCCCCCC[*]C1=CC=C(O[C@@H]2O[C@@H](C)[C@H](O)[C@@H](O[C@@H]3O[C@@H](C)[C@H](O)[C@@H](O[C@@H]4O[C@@H](C)[C@@H](O)[C@@H](O)[C@@H]4O)[C@H]3O)[C@H]2OC)C=C1)C[C@@H](CCCC[C@H](C)[C@@H](C[*])OC)OC(=O)[C@H](C)C[C@H](C)C[C@H](C)C[C@H]([*])CCCCCCCCCCCCC[*]
- H(+) (MNXM1; mnx:PROTON), H, charge 1, SMILES [H+]
- GDP-beta-L-fucose (MNXM1364176; chebi:57273), C16H23N5O15P2, charge -2, SMILES C[C@@H]1O[C@H](OP(=O)([O-])OP(=O)([O-])OC[C@H]2O[C@@H](N3C=NC4=C3N=C(N)NC4=O)[C@H](O)[C@@H]2O)[C@@H](O)[C@H](O)[C@@H]1O
- an [alpha-L-rhamnopyranosyl-(1->3)-2-O-methyl-alpha-L-rhamnopyranosyl] dimycocerosyl phenol-phthiocerol (MNXM164526; metacycM:CPD-18681), C92H165O14*6, charge 0, SMILES [*]CCCCCCCCCCCCC[C@@H]([*])C[C@@H](C)C[C@@H](C)C[C@@H](C)C(=O)O[C@H](CCCCCCCCCCCCC[*]C1=CC=C(O[C@@H]2O[C@@H](C)[C@H](O)[C@@H](O[C@@H]3O[C@@H](C)[C@H](O)[C@@H](O)[C@H]3O)[C@H]2OC)C=C1)C[C@@H](CCCC[C@H](C)[C@@H](C[*])OC)OC(=O)[C@H](C)C[C@H](C)C[C@H](C)C[C@H]([*])CCCCCCCCCCCCC[*]
EC numbers: 2.4.1.M5

The same reaction in each source database:
- MetaCyc RXN-17279: an [alpha-L-rhamnopyranosyl-(1->3)-2-O-methyl-alpha-L-rhamnopyranosyl] dimycocerosyl phenol-phthiocerol + GDP-beta-L-fucose => an [alpha-L-fucopyranosyl-(1->3)-alpha-L-rhamnopyranosyl-(1->3)-2-O-methyl-alpha-L-rhamnopyranosyl] dimycocerosyl phenol-phthiocerol + GDP + H+
